Pathway figure: Canonical pathway of p53 that regulates ferroptosis
Paper: Ferroptosis and the bidirectional regulatory factor p53. Ren Xu, et al. Cell Death Discov. 2023;9:197. PMC10310766, F2
Possible Homo sapiens genes, matched automatically to the figure's text: PVT1, SLC25A28, FDXR, SLC7A10, SLC7A11, GLS2, ELAVL1, SAT1, ALOX15, NOX1, DPP4, LINC00336, GPX4, CBS

Caption: Iron metabolism: p53 promotes entry of Fe2+ into cells by regulating the lncRNA PVT1 to increase expression of TFR1, and promotes production of prototype iron by regulating SLC25A28 and FDXR, thus promoting ferroptosis. ROS metabolism: In the absence of amino acids, p53 promotes ROS production and lipid metabolism by promoting expression of GLS2. Lipid peroxidation: p53 increases the level of ALOX15 by promoting expression of SAT1, and then ALOX15 promotes lipid peroxidation to induce ferroptosis. P53 also inhibits DPP4-dependent lipid peroxidation to resist ferroptosis by transferring DPP4 to the nucleus. Elimination of lipid peroxides: p53 downregulates the level of CBS by inhibiting ELAVL1, or directly inhibits expression of CBS, thereby limiting GSH production. P53 also inhibits synthesis of GSH by inhibiting SLC7A11. Thus, p53 indirectly inhibits the activity of GPX4, reducing intracellular elimination of lipid peroxides and finally promoting ferroptosis. P53 also induces expression of p21, and then production of GSH increases, which increases GPX4 activity and the ability of cells to eliminate lipid peroxides. The green arrow indicates the stimulatory effect and the red arrow indicates the inhibitory effect.
